YMR209C (SGD:S000004822)
Organism: Saccharomyces cerevisiae S288C
Type: Gene Ontology causal activity model

Annotated activities:
- YMR209C has S-adenosylmethionine-dependent methyltransferase activity [PMID 19351663]
- YMR209C has no recorded biological process [GO_REF:0000015]
Other statements:
- YMR209C has no recorded location [GO_REF:0000015]